Transport systems of one family in the Transporter Classification Database (Auxiliary transport proteins).

Neurensin-1, NRSN1, Neuro-p24, vesicular membrane protein of 24kDa, VMP-p24 of 195 aas and 2 TMSs. May play a role in neural organelle transport, and in transduction of nerve signals or in nerve growth. May also play a role in neurite extension (Nagata et al. 2006).
  Example: Neuensin-1 of Homo sapiens [Animals]
  Protein: NRSN1 (Q8IZ57) - Neurensin-1 - Homo sapiens (Human) - 2 TMS - Membrane / Multi-pass membrane protein

Neurensin-2 (NRSN2) of 204 aas and 2 TMSs. Both Neurensin-1, and -2 are localized to small vesicles in neural cells (Nakanishi et al. 2006). NRSN2 promotes lung and ovarian cancer as well as osteosarcoma cell proliferation and growth (Zhang et al. 2015; Keremu et al. 2017; Tang et al. 2017).
  Example: Neurensin-2 of Homo sapiens [Animals]
  Protein: NRSN2 (Q9GZP1) - Neurensin-2 - Homo sapiens (Human) - 2 TMS - Membrane / Multi-pass membrane protein

Neurensin-1 of 195 aas and 2 TMSs.
  Example: Neurensin-1 of Jaculus jaculus (lesser Egyptian jerboa)
  Protein: XP_004672840.1 - PREDICTED: neurensin-1 - Jaculus jaculus - 2 TMS

TMEM74 (ATG16L1) of 305 aas and 2 TMSs. An autosomal lysosomal protein that regulates autophagy (Yu et al. 2008). A coding polymorphism of human ATG16L1 (T300A) increases the risk of Crohn's disease and enhance susceptibility of ATG16L1 to caspase cleavage, and the ATG16L1 WD domain and linker regulate lipid trafficking to maintain plasma membrane integrityand to limit influenza virus infection (Bone et al. 2025). T300A also alters the ability of the C-terminal WD40-repeat domain of ATG16L1 to interact with an amino acid motif that recognizes this region. Such an alteration impairs the unconventional autophagic activity of TMEM59, a transmembrane protein that contains the WD40 domain-binding motif, and disrupts its normal intracellular trafficking and its ability to engage ATG16L1 in response to bacterial infection. TMEM59-induced autophagy is blunted in cells expressing the fragments generated by caspase processing of the ATG16L1-T300A risk allele, whereas canonical autophagy remains unaffected. Thus, the T300A polymorphism alters the function of motif-containing molecules that engage ATG16L1 through the WD40 domain, either by influencing this interaction under non-stressful conditions or by inhibiting their downstream autophagic signalling after caspase-mediated cleavage (Boada-Romero et al. 2016). Tethering ATG16L1 or LC3 induces targeted autophagic degradation of protein aggregates and mitochondria (Mei et al. 2023). The mammalian protein ATG16L1, primarily appreciated for its role in canonical autophagy and in noncanonical membrane atg8ylation processes, controls V-ATPase. An ATG16L1 knockout elevated V-ATPase activity, increased the V1 presence on endomembranes, and increased the number of acidified intracellular compartments (Duque et al. 2025).
  Example: TMEM74 of Homo sapiens
  Protein: TMEM74 (Q96NL1) - Transmembrane protein 74 - Homo sapiens (Human) - 2 TMS - Lysosome membrane / Multi-pass membrane protein

Transmembrane protein 74B, TMEM74B of 160 aas and 2 TMSs.
  Example: TMEM74B of Haliaeetus leucocephalus (Bald eagle)
  Protein: XP_010568056.1 - PREDICTED: transmembrane protein 74B - Haliaeetus leucocephalus - 1 TMS

Uncharacterized protein of 144 aas and 2 TMSs.
  Example: UP of Crassostrea virginica (eastern oyster)
  Protein: XP_022318076.1 - uncharacterized protein LOC111121208 - Crassostrea virginica - 2 TMS

Name of this entry: The Vesicular Membrane Neurensin/TMEM74 (Neurensin/TMEM74) Family (TC 8.A.122).